Organism: Homo sapiens
EC: 3.6.1.5
Location: Cell membrane; Multi-pass membrane protein
General function: Involved in hydrolase activity
Specific function: Canalicular ectonucleoside NTPDase responsible for the main hepatic NTPDase activity. Ectonucleoside NTPDases catalyze the hydrolysis of gamma- and beta-phosphate residues of nucleotides, playing a central role in concentration of extracellular nucleotides. Has activity toward ATP, ADP, UTP and UDP, but not toward AMP.
Domains: GDA1_CD39 (PF01150)

Reactions
reaction R00086 (experimental data)
reaction R00122 (experimental data)
reaction R00155 (experimental data)
reaction R00159 (experimental data)
reaction R00328 (experimental data)
reaction R00335 (experimental data)
reaction R00514 (experimental data)
reaction R00569 (experimental data)
reaction R00719 (experimental data)
reaction R00961 (experimental data)
reaction R02092 (experimental data)
reaction R02095 (experimental data)

Associated metabolites
Calcium; Adenosine monophosphate; Cytidine triphosphate; Cytidine monophosphate; Inosinic acid; Inosine triphosphate; Uridine triphosphate; Uridine 5'-monophosphate; Uridine 5'-diphosphate; Adenosine triphosphate; Guanosine diphosphate; 5-Thymidylic acid; Guanosine triphosphate; dTDP; ADP; Thymidine 5'-triphosphate; Guanosine monophosphate; Phosphate; CDP; Thymidine 3',5'-cyclic monophosphate; Water; IDP

Pathways
Adenine phosphoribosyltransferase deficiency (APRT) (SMP00535); Adenosine Deaminase Deficiency (SMP00144); Adenylosuccinate Lyase Deficiency (SMP00167); AICA-Ribosiduria (SMP00168); Azathioprine Action Pathway (SMP00427); Epstein-Barr virus infection (map05169); Gout or Kelley-Seegmiller Syndrome (SMP00365); Lesch-Nyhan Syndrome (LNS) (SMP00364); Mercaptopurine Action Pathway (SMP00428); Mitochondrial DNA depletion syndrome (SMP00536); Molybdenum Cofactor Deficiency (SMP00203); Myoadenylate deaminase deficiency (SMP00537); Purine metabolism (map00230); Purine metabolism (map00230); Purine Nucleoside Phosphorylase Deficiency (SMP00210); Pyrimidine metabolism (map00240); Thioguanine Action Pathway (SMP00430); Xanthine Dehydrogenase Deficiency (Xanthinuria) (SMP00220); Xanthinuria type I (SMP00512); Xanthinuria type II (SMP00513)

Gene Ontology
Biological process: nucleoside monophosphate biosynthetic process; nucleoside diphosphate biosynthetic process
Cellular component: plasma membrane; integral to membrane
Function: hydrolase activity; catalytic activity
Molecular function: ATP binding; nucleoside-diphosphatase activity; nucleoside-triphosphatase activity

References
PMID 15489334, PMID 15164053, PMID 12975309, PMID 16752921, PMID 17095758, PMID 17603550

Protein: Ectonucleoside triphosphate diphosphohydrolase 8 (gene ENTPD8, UniProt Q5MY95, HMDBP07670, locus 9q34.3); also called E-NTPDase 8, NTPDase 8, NTPDase8